RNPC3: innate immunity interactions
Curated in InnateDB. Organism: Homo sapiens.

- APP physically associates with RNPC3 (physical association). protein array, PMID 21832049